Pathway figure: YAP signaling is associated with unfavorable prognosis for PDAC
Paper: Yes-associated protein (YAP) in pancreatic cancer: at the epicenter of a targetable signaling network associated with patient survival. Enrique Rozengurt, et al. Signal Transduct Target Ther. 2018;3:11. PMC5908807, F4
Candidate Homo sapiens genes, from OCR of the figure and alias matching: HBEGF, GRK6, TGFA, ITGA2, EGFR, GPR87, KRAS, AHNAK, MUC1, AJUBA, AURKA, AREG, ANLN, BUB1, CCND1, CEP55, CXCL5, FOXM1, DKK1, EDN2, IGFBP2, CDK6, EZR, FOSL1, MSLN, NOTCH2, KIF2C, KIF23, JAG1, RRM2, SERP1

Caption: YAP signaling is associated with unfavorable prognosis for PDAC. Multiple YAP/TEAD-regulated genes are associated with unfavorable survival of PDAC patients (indicated in red). Growth factors (TGFα, EPEG, and HBEGF), a specific integrin (ITGA2), GPCRs (P2Y2R, GPR87) or an inhibitor of the Hippo pathway (MUC1) that stimulate YAP activity are also associated with unfavorable survival in PDAC. Conversely, YAP inhibitory pathways, including STRAD/LKB-1, PKA/LATS, and TSC/mTORC1 are associated with a favorable prognosis (indicated in blue). The key feature is that each component of the network has an impact on survival of PDAC patients, as derived from the Pathology Atlas, as well as additional references cited in the text. An unfavorable prognosis for PDAC is in red and a favorable prognosis for PDAC is in blue. All prognostic associations are highly statistically significant (p < 0.001). Further details are in the text
